adenosine C2 methyltransferase (RlmN) (EC 2.1.1.192): catalytic mechanism

23S rRNA (adenine(2503)-C(2))-methyltransferase (RlmN) specifically methylates position 2 of adenine 2503 in 23S rRNA and position 2 of adenine 37 in tRNAs. m2A2503 modification seems to play a crucial role in the proofreading step occurring at the peptidyl transferase centre and thus would serve to optimise ribosomal fidelity. Unmodified tRNA is not a suitable substrate for RlmN, which suggests that RlmN works in a late step during tRNA maturation. RlmN is a member of the Radical SAM superfamily.
Reference protein: Dual-specificity RNA methyltransferase RlmN, rlmN (P36979) of Escherichia coli (strain K12)
Reaction: 2 S-adenosyl-L-methionine zwitterion (CHEBI:59789) + 2 di-mu-sulfido-diiron(1+) (CHEBI:33738) + adenosine 5'-monophosphate(1-) residue (CHEBI:74411) + 2 di-mu-sulfido-diiron(2+) (CHEBI:33737) => 2-methyladenosine 5'-monophosphate(1-) residue (CHEBI:74497) + 5'-deoxyadenosine (CHEBI:17319) + S-adenosyl-L-homocysteine zwitterion (CHEBI:57856) + L-methionine zwitterion (CHEBI:57844)

Mechanism proposal 1 (rating 3 of 3): The first SAM molecule donates its methyl group to Cys355. SAH dissociates and a second molecule of SAM binds. This second molecule binds at the apical iron of the [4Fe-4S]-cluster. SAM binds at this free iron and undergoes homolytic cleavage to form the 5'-deoxyadenosyl radical essential for the reaction. This radical then abstracts a hydrogen atom from the methyl group attached to Cys355. RNA then binds, the methyl radical attacks the adenine base to form a new radical species. Glu105 abstracts a proton from the adenine base and a single electron is lost to ferredoxin. Cys118 then forms a disulfide bond with Cys355, eliminating the methylated RNA. The anionic species formed then abstracts a proton from Glu105 to form the final species. The enzyme's active site is regenerated through the reduction of the disulfide bond with the gain of two protons and loss of two electrons; the exact mechanism of this regeneration is currently unclear.
Step 1. 
References: Cfr and RlmN contain a single [4Fe-4S] cluster, which directs two distinct reactivities for S-adenosylmethionine: methyl transfer by SN2 displacement and radical generation. (PMID:21916495); Covalent intermediate in the catalytic mechanism of the radical S-adenosyl-L-methionine methyl synthase RlmN trapped by mutagenesis. (PMID:23088750); Crystallographic capture of a radical S-adenosylmethionine enzyme in the act of modifying tRNA. (PMID:27081063); Structural basis for methyl transfer by a radical SAM enzyme. (PMID:21527678); A radically different mechanism for S-adenosylmethionine-dependent methyltransferases. (PMID:21415317); RNA methylation by radical SAM enzymes RlmN and Cfr proceeds via methylene transfer and hydride shift. (PMID:21368151); RlmN and Cfr are radical SAM enzymes involved in methylation of ribosomal RNA. (PMID:20184321); Radical SAM-mediated methylation reactions. (PMID:23835516); The methyltransferase YfgB/RlmN is responsible for modification of adenosine 2503 in 23S rRNA. (PMID:18025251); The Escherichia coli RlmN methyltransferase is a dual-specificity enzyme that modifies both rRNA and tRNA and controls translational accuracy. (PMID:22891362); Characterization of a cross-linked protein-nucleic acid substrate radical in the reaction catalyzed by RlmN. (PMID:24806349); Radical-mediated enzymatic methylation: a tale of two SAMS. (PMID:22097883)

Catalytic residues:
- Cys118 (Cys118 in PDB 3rfa chain B, CATH 3.20.20.70): covalent catalysis
- Cys129 (Cys129 in PDB 3rfa chain B, CATH 3.20.20.70): metal ligand
- Glu105 (Glu105 in PDB 3rfa chain B, CATH 3.20.20.70): proton shuttle (general acid/base)
- Cys125 (Cys125 in PDB 3rfa chain B, CATH 3.20.20.70): activator, metal ligand
- Cys132 (Cys132 in PDB 3rfa chain B, CATH 3.20.20.70): metal ligand
- Cys355 (Cys355 in PDB 3rfa chain B, CATH 3.20.20.70), Smc: covalent catalysis
